# peptidoglycan hydrolase FlgJ
KEGG ortholog K02395
Symbol: flgJ

Pathways
* Flagellar assembly (map02040)

Functional classification
* KEGG Orthology (KO) > Brite Hierarchies > Protein families: signaling and cellular processes > Bacterial motility proteins
* Bacterial motility proteins > Flagellar system > Flagellar assembly proteins > Rod and hook

Genes in model organisms
* Escherichia coli K-12 MG1655: flgJ
* Pseudomonas aeruginosa PAO1: flgJ

Cross-references
* COG: COG1705

References
* Jones CJ et al. L-, P-, and M-ring proteins of the flagellar basal body of Salmonella typhimurium: gene sequences and deduced protein sequences. J Bacteriol 171:3890-900 (1989) PMID:2544561
